HEXIM1 (Homo sapiens): relations recorded in PhosphoSitePlus

HEXIM1 has its phosphorylation controlled by PRKACA [PMID 22821562, 31183407]; PRKCQ [PMID 22821562, 31183407].